# FOXL2 (forkhead box L2)

Organism: Homo sapiens
Source: CollecTRI2
Regulator class: DNA-binding transcription factor
Content: signed links from curated resources and from text mining of abstracts (ExTRI2); counts in brackets are statements of an increase or a decrease

Activated targets (23):
- CHGA (chromogranin A): ExTRI2; PMID 16840539, 21478824
- CYP19A1 (cytochrome P450 family 19 subfamily A member 1): ExTRI2, TRRUST, SIGNOR, GEREDB, NTNU Curated, DoRothEA_A (11 up, 19 down); PMID 21862621, 20650879, 21271216, 18805419, 19917504, 22847492, 16720712, 31823134 and 11 more
- CLU (clusterin): ExTRI2, NTNU Curated (5 up, 0 down); PMID 23051594, 21464964
- ITGA2 (integrin subunit alpha 2): ExTRI2; PMID 28119367
- GNRHR (gonadotropin releasing hormone receptor): ExTRI2, TFactS, GEREDB (10 up, 0 down); PMID 20167115, 23372819, 20233786, 25955311
- CGA (glycoprotein hormones, alpha polypeptide): ExTRI2, GEREDB, NTNU Curated; PMID 16840539
- FSHB (follicle stimulating hormone subunit beta): ExTRI2, DoRothEA_A (36 up, 4 down); PMID 19324968, 25105693, 22294749, 20233786, 20810560, 21700720, 32191302, 21622537 and 10 more
- CDKN1A (cyclin dependent kinase inhibitor 1A): ExTRI2; PMID 24240106
- FST (follistatin): ExTRI2, NTNU Curated (11 up, 3 down); PMID 19106105, 23567549, 23523567, 21084449, 20233786, 24332943, 25942106
- FAS (Fas cell surface death receptor): ExTRI2; PMID 24240106
- PER2 (period circadian regulator 2): ExTRI2; PMID 22544055
- ESR1 (estrogen receptor 1): ExTRI2; PMID 19797124, 27252187
- CASP8 (caspase 8): ExTRI2; PMID 24240106
- ACTA1 (actin alpha 1, skeletal muscle): ExTRI2; PMID 21730020
- BMP2 (bone morphogenetic protein 2): ExTRI2; PMID 21084449
- OSR2 (odd-skipped related transciption factor 2): ExTRI2 (2 up, 0 down); PMID 19429596, 30234390, 37206169
- MC2R (melanocortin 2 receptor): ExTRI2, GEREDB (5 up, 0 down); PMID 20650879
- TNFRSF1A (TNF receptor superfamily member 1A): ExTRI2; PMID 24240106
- GH1 (growth hormone 1): ExTRI2; PMID 26134413
- SIRT1 (sirtuin 1): ExTRI2, TRRUST, SIGNOR, DoRothEA_A (5 up, 0 down); PMID 19010791
- INHBE (inhibin subunit beta E): ExTRI2 (2 up, 0 down); PMID 20233786, 19324968
- AMH (anti-Mullerian hormone): ExTRI2, DoRothEA_A (4 up, 0 down); PMID 27414805, 24973035, 6550828, 28660501, 38192172, 35574016
- BMP4 (bone morphogenetic protein 4): ExTRI2; PMID 24240106

Repressed targets (22):
- COL4A1 (collagen type IV alpha 1 chain): ExTRI2; PMID 27212026
- IER3 (immediate early response 3): ExTRI2, DoRothEA_A (0 up, 2 down); PMID 25621074
- COL1A2 (collagen type I alpha 2 chain): ExTRI2 (0 up, 2 down); PMID 27212026
- SF1 (splicing factor 1): ExTRI2, NTNU Curated (0 up, 6 down); PMID 24451388
- COL3A1 (collagen type III alpha 1 chain): ExTRI2; PMID 27212026
- DMRT1 (doublesex and mab-3 related transcription factor 1): ExTRI2, NTNU Curated (0 up, 2 down); PMID 19264703
- ESR2 (estrogen receptor 2): ExTRI2 (1 up, 1 down); PMID 25369636, 27252187
- SRY (sex determining region Y): NTNU Curated; PMID 20005806
- DHH (desert hedgehog signaling molecule): ExTRI2; PMID 19538736
- CYP17A1 (cytochrome P450 family 17 subfamily A member 1): ExTRI2, GEREDB, DoRothEA_A (0 up, 5 down); PMID 17723227, 20207836, 36793102
- CYP11A1 (cytochrome P450 family 11 subfamily A member 1): ExTRI2, TRRUST, SIGNOR, GEREDB, NTNU Curated (0 up, 10 down); PMID 21862621, 19917504, 22847492
- GDF9 (growth differentiation factor 9): ExTRI2 (0 up, 2 down); PMID 23567549, 14736745
- PTTG1 (PTTG1 regulator of sister chromatid separation, securin): ExTRI2, NTNU Curated (0 up, 2 down); PMID 23051594
- BCL2A1 (BCL2 related protein A1): ExTRI2, DoRothEA_A (0 up, 2 down); PMID 25621074
- CCND2 (cyclin D2): ExTRI2, TRRUST, SIGNOR, GEREDB, NTNU Curated (0 up, 15 down); PMID 21862621, 19917504, 22847492, 24416423, 31823134, 25621074
- STAR (steroidogenic acute regulatory protein): ExTRI2, TRRUST, TFactS, SIGNOR, GEREDB, NTNU Curated (3 up, 22 down); PMID 21862621, 20650879, 15059956, 22847492, 20407010, 28924383, 23029457, 19744555 and 8 more
- SOX9 (SRY-box transcription factor 9): ExTRI2, NTNU Curated (0 up, 6 down); PMID 20005806, 25369636, 19538736, 36424497, 19875493
- CYP26B1 (cytochrome P450 family 26 subfamily B member 1): ExTRI2, NTNU Curated (0 up, 3 down); PMID 21757499
- INHBB (inhibin subunit beta B): ExTRI2; PMID 19538736
- FN1 (fibronectin 1): ExTRI2; PMID 27212026
- PTGS2 (prostaglandin-endoperoxide synthase 2): ExTRI2, GEREDB, DoRothEA_A (1 up, 3 down); PMID 19797124, 22544055
- PADI2 (peptidyl arginine deiminase 2): ExTRI2; PMID 30185873

Targets with no sign in the literature, given a positive sign by the database's default rules (23):
- FOS (Fos proto-oncogene, AP-1 transcription factor subunit): DoRothEA_A
- HSPG2 (heparan sulfate proteoglycan 2): ExTRI2; PMID 33639972
- CDKN1B (cyclin dependent kinase inhibitor 1B): ExTRI2; PMID 34537908
- CCL20 (C-C motif chemokine ligand 20): DoRothEA_A
- FASLG (Fas ligand): ExTRI2; PMID 24817949
- ATF3 (activating transcription factor 3): DoRothEA_A
- TGFB2 (transforming growth factor beta 2): ExTRI2; PMID 33639972
- MKI67 (marker of proliferation Ki-67): ExTRI2; PMID 33639972
- SOD2 (superoxide dismutase 2): ExTRI2, DoRothEA_A; PMID 19010791
- CH25H (cholesterol 25-hydroxylase): DoRothEA_A
- CCL3 (C-C motif chemokine ligand 3): DoRothEA_A
- CCL3L1 (C-C motif chemokine ligand 3 like 1): DoRothEA_A
- IFNL1 (interferon lambda 1): DoRothEA_A
- CLSTN2 (calsyntenin 2): ExTRI2; PMID 19538736
- NR5A2 (nuclear receptor subfamily 5 group A member 2): DoRothEA_A
- IL11 (interleukin 11): DoRothEA_A
- CXCL3 (C-X-C motif chemokine ligand 3): DoRothEA_A
- PPARGC1A (PPARG coactivator 1 alpha): DoRothEA_A
- SMARCA4 (SWI/SNF related BAF chromatin remodeling complex subunit ATPase 4): ExTRI2; PMID 33639972
- PCNA (proliferating cell nuclear antigen): ExTRI2; PMID 24817949
- NFKBIA (NFKB inhibitor alpha): ExTRI2; PMID 33639972
- TNFAIP3 (TNF alpha induced protein 3): DoRothEA_A
- CXCL2 (C-X-C motif chemokine ligand 2): DoRothEA_A
